(+)-Catechin
KEGG compound C06562
Also called: D-Catechin; Cyanidanol; (2R-trans)-2-(3,4-Dihydroxyphenyl)-3,4-dihydro-2H-1-benzopyran-3,5,7-triol; (2R,3S)-Catechin; (2R,3S)-(+)-Catechin; Cianidanol

Properties:
- Formula: C15H14O6
- Exact mass: 290.0790
- Mol weight: 290.27

Reactions:
- Leucocyanidin + NADPH + H+ <=> (+)-Catechin + NADP+ + H2O (R06532, EC 1.17.1.3)

Pathways:
- Flavonoid biosynthesis (map00941)
- Biosynthesis of phenylpropanoids (map01061)
- Biosynthesis of secondary metabolites (map01110)

Classification:
- Lipids > PK  Polyketides > PK12 Flavonoids > PK1202 Flavans, Flavanols and Leucoanthocyanidins
- Phytochemical compounds > Flavonoids > Flavonoids > Flavan 3-ols

Cross-references:
- CAS: 154-23-4
- PubChem: 8791
- ChEBI: 15600
- LIPIDMAPS: LMPK12020001
- KNApSAcK: C00000947
- PDB-CCD: KXN[PDBj]
- J-GLOBAL: J9.391B
